Organism: Escherichia coli O139:H28 (strain E24377A / ETEC)

Sub-pathway: D-fructose 6-phosphate from N-acetylneuraminate
Step 1 of 5: N-acetylneuraminate lyase, gene nanA (EcE24377A_3707), UniProt A7ZSB8, EC 4.1.3.3
  aceneuramate = aldehydo-N-acetyl-D-mannosamine + pyruvate [RHEA:23296]
  Location: Cytoplasm
  Evidence for the pathway: by sequence model
Step 2 of 5: N-acetylmannosamine kinase, gene nanK (EcE24377A_3704), UniProt A7ZSB5, EC 2.7.1.60
  an N-acyl-D-mannosamine + ATP = an N-acyl-D-mannosamine 6-phosphate + ADP + H(+) [RHEA:23832]
  Evidence for the pathway: by sequence model
Step 3 of 5: N-acetylmannosamine-6-phosphate 2-epimerase, gene nanE (EcE24377A_3705), UniProt A7ZSB6, EC 5.1.3.9
  an N-acyl-D-mannosamine 6-phosphate => an N-acyl-D-glucosamine 6-phosphate [RHEA:23932]
  aldehydo-N-acetyl-D-mannosamine 6-phosphate => N-acetyl-D-glucosamine 6-phosphate [RHEA:25257]
  Function: Epimerase involved in the degradation of sialic acid. Converts N-acetylmannosamine-6-phosphate (ManNAc-6-P) to N-acetylglucosamine-6-phosphate (GlcNAc-6-P).
  Evidence for the pathway: by sequence model
Step 5 of 5: Glucosamine-6-phosphate deaminase, gene nagB (EcE24377A_0703), UniProt A7ZJ60, EC 3.5.99.6
  alpha-D-glucosamine 6-phosphate + H2O = beta-D-fructose 6-phosphate + NH4(+) [RHEA:12172]
  Regulation: Allosterically activated by N-acetylglucosamine 6-phosphate (GlcNAc6P).
  Evidence for the pathway: by sequence model

Pathway: N-acetylneuraminate degradation (amino-sugar metabolism) in Escherichia coli O139:H28 (strain E24377A / ETEC).
